OptFlux repository model AraGEM: Tyrosine metabolism
Organism: Arabidopsis thaliana
18 reactions and 24 genes.

reaction | equation | compartment | EC | gene rule | PMID
aspartate aminotransferase, cytoplasmic isozyme 2 / transaminase A (ASP4) | L-Tyrosine + 2-Oxoglutarate_c <=> 3-(4-Hydroxyphenyl)pyruvate + L-Glutamate_c | cytosol | 2.6.1.57 | - | -
4-hydroxyphenylpyruvate dioxygenase (HPD) | 3-(4-Hydroxyphenyl)pyruvate + Oxygen_c => Homogentisate + CO2_c | cytosol | 1.13.11.27 | PDS1 | -
2,3-biphosphoglycerate-independent phosphoglycerate mutase family protein / phosphoglyceromutase family protein | Homogentisate + Oxygen_c + NADPH => Gentisate aldehyde + CO2_c + NADP+ + H+_c + H2O_c | cytosol | 4.1.1.- | AT4G09520 | -
succinate-semialdehyde dehydrogenase (SSADH1) | Succinate semialdehyde + NAD+ + H2O_c <=> Succinate_c + NADH + H+_c | cytosol | 1.2.1.24 | - | -
fumarylacetoacetase, putative | Acetoacetate + Fumarate <=> 4-Fumarylacetoacetate + H2O_c | cytosol | 3.7.1.2 | AT1G12050 | -
copper amine oxidase, putative | Tyramine + H2O_c + Oxygen_c => 4-Hydroxyphenylacetaldehyde + NH3_c + H2O2 | cytosol | 1.4.3.21, 1.4.3.4, 1.4.99.4 | AT2G42490 or AT3G43670 or AO1 | -
copper amine oxidase, putative | 4-(2-Aminoethyl)-1,2-benzenediol + H2O_c + Oxygen_c => 3,4-Dihydroxyphenylacetaldehyde + NH3_c + H2O2 | cytosol | 1.4.3.21, 1.4.3.4, 1.4.99.4 | AT2G42490 or AT3G43670 or AO1 | -
homogentisate 1,2-dioxygenase | Homogentisate + Oxygen_c => 4-Maleylacetoacetate | cytosol | 1.13.11.5 | - | -
tyrosine decarboxylase, putative | L-Tyrosine => Tyramine + CO2_c | cytosol | 4.1.1.28 | - | -
phenylalanine ammonia-lyase 1 (PAL1) | L-Tyrosine => 4-Coumarate + NH3_c | cytosol | 4.3.1.23, 4.3.1.25 | - | -
threonine aldolase family protein | 4-Hydroxy-2-oxo-heptanedioate => Succinate semialdehyde + Pyruvate_c | cytosol | 4.1.2.- | THA2 or HPL1 | -
tyrosine decarboxylase, putative | 3,4-Dihydroxy-L-phenylalanine => 4-(2-Aminoethyl)-1,2-benzenediol + CO2_c | cytosol | 4.1.1.28 | - | -
2,3-biphosphoglycerate-independent phosphoglycerate mutase family protein / phosphoglyceromutase family protein | L-Dopachrome => 5,6-Dihydroxyindole + CO2_c | cytosol | 1.14.18.1 | - | -
protein arginine N-methyltransferase family protein | N-Methyltyramine + S-Adenosyl-L-methionine => Hordenine + S-Adenosyl-L-homocysteine | cytosol | 2.1.1.- | AT1G50000 or PRMT1A or DIM1A or AT3G13180 or PRMT6 or AT3G27180 or PRMT7 or PRMT11 or AT5G57300 or DIM1B | -
enoyl-CoA hydratase/isomerase family | 2-Hydroxyhepta-2,4-dienedioate => 2-Oxohept-3-enedioate | cytosol | 5.3.3.- | DCI1 | -
branched chain alpha-keto acid dehydrogenase E2 subunit (din3) | 4-Hydroxyphenylacetyl-CoA + Glycine_c => 4-Hydroxyphenylacetylglycine + CoA_c | cytosol | 2.3.1.- | CTF7 | -
alcohol dehydrogenase, putative | 3,4-Dihydroxyphenylethyleneglycol + NAD+ <=> 3,4-Dihydroxymandelaldehyde + NADH | cytosol | 1.1.1.284 | AT1G22430 or AT1G22440 or AT5G42250 or HOT5 | -
2,3-biphosphoglycerate-independent phosphoglycerate mutase family protein / phosphoglyceromutase family protein | 2-Carboxy-2,3-dihydro-5,6-dihydroxyindole => 5,6-Dihydroxyindole + CO2_c | cytosol | 4.1.1.- | AT4G09520 | -